Reaction: cis-4,5-Dihydroxy-4,5-dihydropyrene = O2 + pyrene
Not balanced or not checked.

The same reaction in each source database:
- KEGG: Pyrene + Oxygen <=> cis-4,5-Dihydroxy-4,5-dihydropyrene
- ModelSEED: O2 + 2 H+ + Pyrene = cis-4,5-Dihydroxy-4,5-dihydropyrene

Names: R09161
EC numbers: 1.14.-.-
Source identifiers: KEGG R09161, ModelSEED rxn16023
MetaNetX MNXR112598
